vitamin E biosynthesis (tocotrienols)

Organism: Arabidopsis thaliana
Source: AraCyc 15.0

Reaction steps:
1. geranylgeranyl diphosphate + homogentisate + H+ => diphosphate + 2-methyl-6-geranylgeranyl-1,4-benzoquinol + CO2 (EC 2.5.1.116; RXN-14929)
   no enzyme is linked to this step in the database
2. 2-methyl-6-geranylgeranyl-1,4-benzoquinol => δ-tocotrienol (EC 5.5.1.24; RXN-14921)
   enzyme: δ-tocotrienol cyclase, encoded by VTE1 + vte1 (AT4G32770.1); located in chloroplast; evidence: experimental, PMID 23733887, 18810749
3. S-adenosyl-L-methionine + δ-tocotrienol => S-adenosyl-L-homocysteine + β-tocotrienol + H+ (EC 2.1.1.95; RXN-14919)
   enzyme: δ-tocotrienol methyltransferase, encoded by G-TMT + G-TMT (AT1G64970.1); located in chloroplast; evidence: experimental, PMID 22763462
4. S-adenosyl-L-methionine + 2-methyl-6-geranylgeranyl-1,4-benzoquinol => S-adenosyl-L-homocysteine + 2,3-dimethyl-6-geranylgeranyl-1,4-benzoquinol + H+ (EC 2.1.1.295; RXN-14917)
   enzyme: 2-methyl-6-geranylgeranyl-1,4-benzoquinol methyltransferase, encoded by VTE3 + VTE3 (AT3G63410.1); located in chloroplast; evidence: experimental, PMID 14508009
   follows step 1
5. 2,3-dimethyl-6-geranylgeranyl-1,4-benzoquinol => γ-tocotrienol (EC 5.5.1.24; RXN-14922)
   enzyme: γ-tocotrienol cyclase, encoded by VTE1 + vte1 (AT4G32770.1); located in chloroplast; evidence: experimental, PMID 23733887, 18810749
6. S-adenosyl-L-methionine + γ-tocotrienol => S-adenosyl-L-homocysteine + α-tocotrienol + H+ (EC 2.1.1.95; RXN-14918)
   enzyme: γ-tocotrienol methyltransferase, encoded by G-TMT + G-TMT (AT1G64970.1); located in chloroplast; evidence: experimental, PMID 22763462

Genes (3): VTE1, G-TMT, APG1

Identifier: PWY-7436
Synonyms: tocotrienol biosynthesis
Pathway class: Quinol and Quinone Biosynthesis; Vitamin Biosynthesis
Linked pathways: geranylgeranyl diphosphate -> geranylgeranyl diphosphate biosynthesis; homogentisate -> L-phenylalanine biosynthesis III (cytosolic, plants) -> 4-hydroxyphenylpyruvate biosynthesis
Evidence: experimental
References: PMID 8827691, 23733887, 12897790, 8464850, 21223386, 22763462, 18810749, 17110122, 526275

Summary:
The term vitamin E (tocochromenols) is a collective term for the eight forms of tocotrienols and tocopherols, each existing as α, β, γ, and δ species.

Structurally tocotrienols and tocopherols differ only in the degree of unsaturation of their side-chain. The tocotrienol chain comprises three trans-double bonds, whereas the tocopherol chain is fully saturated. In addition, the α, β, γ, and δ species of both compound groups vary in the methylation pattern of the chromanol ring [PMID 12897790].

The tocotrienols are mostly found in monocots and a few dicots [PMID 17110122] whereas tocopherols are wider spread in the plant kingdom and dominate in the dicots [PMID 8827691]. Tocotrienols are known as potent antioxidant and because of that have been appreciated for their nutritive value in human food and animal fodder [PMID 8464850]. Moreover, health-promoting assets of tocotrienols such as anticancer properties [PMID 22095072] made this compound group commercially interesting as nutraceuticals.

The biosynthetic pathway of tocotrienols (this pathway) only differs in one step from the biosynthesis of tocopherols (see vitamin E biosynthesis (tocopherols)). The first committed step of the pathway catalyzed by the homogentisate geranylgeranyl transferase (HGGT) is characterized by the high acceptance of geranylgeranyl diphosphate over the similar phytyl diphosphate which leads the way into tocopherol biosynthesis [PMID 12897790, 21223386]. All other enzymes after this step, i.e. tocopherol cyclases [PMID 18810749, 23733887] and tocopherol methyltransferases [PMID 22763462] can work with either one of the precursors and produce either tocotrienols, tocopherols or a mixture of both. This could also be demonstrated by introducing barley HGGT to species which do not produce tocotrienols, e.g. Arabidopsis, corn and tobacco. As a result of the transformation the transgenic plants produced predominantly tocotrienols and enhanced the overall production of vitamin E in those species [PMID 12897790, 21223386, 18810749, 526275].
